Chancroid
KEGG disease H00305
Category: Bacterial infectious disease

Chancroid is a sexually transmitted disease (STD) caused by the gram-negative, short, slender bacterium Haemophilus ducreyi. It is a classical genito-ulcerative disease accompanied by inguinal lymphadenitis that is endemic in sub-Saharan Africa. It has generated considerable interest because it is associated as a co-factor for HIV transmission.

[Pathogens]
- Haemophilus ducreyi
- cytolethal distending toxin

[Drugs]
- Tetracycline hydrochloride
- Doxycycline
- Doxycycline hyclate
- Doxycycline calcium
- Minocycline hydrochloride
- Streptomycin sulfate
- Demeclocycline hydrochloride
- Sulfadiazine

[Classification]
- Human diseases in ICD-11 classification > 01 Certain infectious or parasitic diseases > Predominantly sexually transmitted infections > 1A90  Chancroid
- Genome-based classification of infectious diseases > Bacterial infections > Infections caused by other gamma proteobacteria

[Comment]
- Pregnant women should be treated with either erythromycin or ceftriaxone regimens.

[Cross-references]
- ICD-11: 1A90
- MeSH: D002602
- MedlinePlus: 000635

[References]
- Lewis DA. Chancroid: clinical manifestations, diagnosis, and management. Sex Transm Infect 79:68-71 (2003) doi:10.1136/sti.79.3.228
- Sehgal VN and Srivastava G. Chancroid: contemporary appraisal. Int J Dermatol 42:182-90 (2003) doi:10.1046/j.1365-4362.2003.01724.x
- Annan NT and Lewis DA. Treatment of chancroid in resource-poor countries. Expert Rev Anti Infect Ther 3:295-306 (2005) doi:10.1586/14787210.3.2.295
